LPS recognition by toll-like receptor 4 (TLR4)
Recent Advances in Lipopolysaccharide Recognition Systems. Lalita Mazgaeen, et al. Int J Mol Sci. 2020 Jan;21(2):379. PMC7013859, F2

LPS recognition by toll-like receptor 4 (TLR4). Serum protein LBP (LPS-binding protein) binds monomer of LPS from Gram-negative bacteria and delivers it to a CD14 molecule that can be either soluble or membrane-bound (glycosylphosphatidylinositol-anchored protein). CD14 transfers LPS to the ectodomain of the TLR4/MD-2 receptor complex which leads to homodimerization of TLR4. This change in conformation leads to dimerization of the cytoplasmic TIR-domain (Toll-interleukin-1 receptor) that provides a binding site for MyD88. This activates the transcription factor nuclear factor-κB (NF-κB) and MAPK (mitogen-activated protein kinase) and transcription of various proinflammatory cytokines. In addition, the endocytosis of the LPS-TLR4/MD-2 complex leads to the TRIF-dependent signaling pathway that mediates the induction of interferon regulatory factor 3 (IRF3) and type-1 interferons.

Text mining of the figure suggests these Homo sapiens genes: LBP, CD14, TLR4, MYD88, IRF3
